Category: ITM2;Unknown_function
Organism: Homo sapiens
Source: Surfaceome, subclasses

Members (2):
1. ITM2B, ITM2C